Pathway: L-tryptophan biosynthesis
Organism: Salinispora arenicola (strain CNS-205)

Class: Amino-acid biosynthesis

Sub-pathway: L-tryptophan from chorismate
Step 2 of 5: Anthranilate phosphoribosyltransferase, gene trpD (Sare_3530), UniProt A8LYC4, EC 2.4.2.18
  N-(5-phospho-beta-D-ribosyl)anthranilate + diphosphate = 5-phospho-alpha-D-ribose 1-diphosphate + anthranilate [RHEA:11768]
  Cofactors: Mg(2+)
  Evidence for the pathway: by sequence model
Step 5 of 5: Tryptophan synthase alpha chain, gene trpA (Sare_3395), UniProt A8LX37, EC 4.2.1.20
  (1S,2R)-1-C-(indol-3-yl)glycerol 3-phosphate + L-serine = D-glyceraldehyde 3-phosphate + L-tryptophan + H2O [RHEA:10532]
  Function: The alpha subunit is responsible for the aldol cleavage of indoleglycerol phosphate to indole and glyceraldehyde 3-phosphate.
  Evidence for the pathway: by sequence model
